xylan degradation locus of Paenibacillus sp. JDR-2 (PUL0592)
============================================================

Experimentally studied polysaccharide utilization locus (dbCAN-PUL).
Substrate: xylan
Direction: degradation
Organism: Paenibacillus sp. JDR-2
Genome: CP001656.1, 1572581-1584525
Loci: PJDR2_1318-1325
Evidence: qRT-PCR
PMID: 25063665
CAZyme families: GH10,GH43_12|CBM91,GH67
Paper: GH51 arabinofuranosidase and its role in the methylglucuronoarabinoxylan utilization system in Paenibacillus sp. strain JDR-2. 25063665, Appl Environ Microbiol. 2014 Oct;80(19):6114-25. doi: 10.1128/AEM.01684-14. Epub 2014 Jul 25.

Methylglucuronoarabinoxylan (MeGAXn) from agricultural residues and energy crops is a significant yet underutilized biomass resource for production of biofuels and chemicals. Mild thermochemical pretreatment of bagasse yields MeGAXn requiring saccharifying enzymes for conversion to fermentable sugars. A xylanolytic bacterium, Paenibacillus sp. strain JDR-2, produces an extracellular cell-associated GH10 endoxylanse (XynA1) which efficiently depolymerizes methylglucuronoxylan (MeGXn) from hardwoods coupled with assimilation of oligosaccharides for further processing by intracellular GH67 alpha-glucuronidase, GH10 endoxylanase, and GH43 beta-xylosidase. This process has been ascribed to genes that comprise a xylan utilization regulon that encodes XynA1 and includes a gene cluster encoding transcriptional regulators, ABC transporters, and intracellular enzymes that convert assimilated oligosaccharides to fermentable sugars. Here we show that Paenibacillus sp. JDR-2 utilized MeGAXn without accumulation of oligosaccharides in the medium. The Paenibacillus sp. JDR-2 growth rate on MeGAXn was 3.1-fold greater than that on oligosaccharides generated from MeGAXn by XynA1. Candidate genes encoding GH51 arabinofuranosidases with potential roles were identified. Following growth on MeGAXn, quantitative reverse transcription-PCR identified a cluster of genes encoding a GH51 arabinofuranosidase (AbfB) and transcriptional regulators which were coordinately expressed along with the genes comprising the xylan utilization regulon. The action of XynA1 on MeGAXn generated arabinoxylobiose, arabinoxylotriose, xylobiose, xylotriose, and methylglucuronoxylotriose. Recombinant AbfB processed arabinoxylooligosaccharides to xylooligosaccharides and arabinose. MeGAXn processing by Paenibacillus sp. JDR-2 may be achieved by extracellular depolymerization by XynA1 coupled to assimilation of oligosaccharides and further processing by intracellular enzymes, including AbfB. Paenibacillus sp. JDR-2 provides a GH10/GH67 system complemented with genes encoding intracellular GH51 arabinofuranosidases for efficient utilization of MeGAXn.

Genes in order:

Pjdr2_1318, 1-1569 (+): transcription factor, HTH_AraC,HTH_AraC,DBD-SUPERFAMILY + 0036286,DBD-SUPERFAMILY + 0035607
Pjdr2_1319, 1585-3303 (+): transcription factor, DBD-SUPERFAMILY + 0040366
Pjdr2_1320, 3437-5149 (+): transporter, TC 3.A.1.1.29
Pjdr2_1321, 5239-6210 (+): transporter, TC 3.A.1.1.29
Pjdr2_1322, 6250-7170 (+): transporter, TC 3.A.1.1.29
Pjdr2_1323, 7267-9330 (+): CAZyme, GH67
Pjdr2_1324, 9358-10383 (+): CAZyme, GH10
Pjdr2_1325, 10380-11945 (+): CAZyme, GH43_12 + CBM91